Protein: EGR1 (early growth response 1)
Species: Homo sapiens
Database: PhosphoSitePlus regulatory sites
Protein type: C2H2-type zinc finger protein; DNA-binding; Transcription factor
UniProt: P18146

Modified sites with a known effect (7):
- S26 phosphorylation: PFGSFPHsPTMDNYP | process: cell motility, induced; cell growth, induced; apoptosis, inhibited; transcription, induced | PMID 34476983; 35041980
- S104 phosphorylation: YEHLTAEsFPDISLN | process: transcription, altered | other binding: DNA (disrupted) | PMID 8662759
- T148 phosphorylation: PAPNSGNtLWPEPLF | domain DUF3446 | process: transcription, altered | other binding: DNA (disrupted) | PMID 8662759
- S196 phosphorylation: PLSCAVPsNDSSPIY | domain DUF3446 | process: transcription, altered | other binding: DNA (disrupted) | PMID 8662759
- K272 sumoylation: GLGTPDQkPFQGLES | function: phosphorylation | process: carcinogenesis, inhibited; cell growth, inhibited; transcription, induced | note: Phosphorylation of EGR1 is necessary for EGR1 sumoylation, PTEN transcription | PMID 19057511
- S301 phosphorylation: AFATQSGsQDLKALN | function: protein stabilization | process: transcription, induced; transcription, altered | other binding: DNA (disrupted) | PMID 34562454; 8662759
- S378 phosphorylation: RICMRNFsRSDHLTT | domain zf-C2H2 | process: transcription, altered | other binding: DNA (disrupted) | PMID 8662759
